MNXR205718: reaction in the MetaNetX namespace

Reaction: Myosin-Light-Chain + 2 H(+) + phosphate = Myosin-Light-Chain-Phosphate + H2O
Mass and charge balanced.

The same reaction in each source database:
- VMH HMR_9494: Water + Myosin-Light-Chain-Phosphate => hydrogenphosphate + Myosin-Light-Chain
